# Zoledronic acid (USAN)
KEGG drug D01968
Also called: Zoledronic acid hydrate (JAN); Zometa (TN); Reclast (TN)

Properties
  Formula: C5H10N2O7P2. H2O
  Exact mass: 290.0069
  Mol weight: 290.11

Efficacy
  Antihypercalcemia, Antiresorptive, Farnesylpyrophosphate synthetase inhibitor

Diseases
  Osteoporosis
  Glucocorticoid-induced osteoporosis
  Paget's disease of bone
  Multiple myeloma

Targets
  FDPS

Pathways of the targets
  Terpenoid backbone biosynthesis (hsa00900)

Class
  Musculo-skeletal system agent
  DG03232  Osteoporosis agent
  DG01600  Bisphosphonate

Products
  ZOLEDRONIC ACID (Accord Healthcare), ZOLEDRONIC ACID (Akorn), ZOLEDRONIC ACID (Akorn), ZOLEDRONIC ACID (Apotex Corp), ZOLEDRONIC ACID (Athenex Pharmaceutical Division), ZOLEDRONIC ACID (Athenex Pharmaceutical Division), ZOLEDRONIC ACID (AuroMedics Pharma LLC), ZOLEDRONIC ACID (AuroMedics Pharma LLC), ZOLEDRONIC ACID (BPI Labs), ZOLEDRONIC ACID (BluePoint Laboratories), ZOLEDRONIC ACID (BluePoint Laboratories), ZOLEDRONIC ACID (Breckenridge Pharmaceutical), ZOLEDRONIC ACID (Dr. Reddy's Laboratories), ZOLEDRONIC ACID (Dr. Reddy's Laboratories), ZOLEDRONIC ACID (Dr. Reddy's Laboratories Limited), ZOLEDRONIC ACID (Dr.Reddy's Laboratories), ZOLEDRONIC ACID (Dr.Reddy's Laboratories), ZOLEDRONIC ACID (Fresenius Kabi USA), ZOLEDRONIC ACID (Fresenius Kabi USA), ZOLEDRONIC ACID (Gland Pharma Limited), ZOLEDRONIC ACID (Gland Pharma Limited), ZOLEDRONIC ACID (Gland Pharma Limited), ZOLEDRONIC ACID (Gland Pharma Limited), ZOLEDRONIC ACID (Hospira), ZOLEDRONIC ACID (Hospira), ZOLEDRONIC ACID (Hospira), ZOLEDRONIC ACID (Ingenus Pharmaceuticals), ZOLEDRONIC ACID (Mylan Institutional LLC), ZOLEDRONIC ACID (Mylan Institutional LLC), ZOLEDRONIC ACID (Mylan Institutional LLC), ZOLEDRONIC ACID (Mylan Institutional LLC), ZOLEDRONIC ACID (Northstar RxLLC), ZOLEDRONIC ACID (Sagent Pharmaceuticals), ZOLEDRONIC ACID (Sagent Pharmaceuticals), ZOLEDRONIC ACID (West-Ward Pharmaceuticals Corp)

Classification
  Anatomical Therapeutic Chemical (ATC) classification > M MUSCULO-SKELETAL SYSTEM > M05 DRUGS FOR TREATMENT OF BONE DISEASES > M05B DRUGS AFFECTING BONE STRUCTURE AND MINERALIZATION > M05BA Bisphosphonates > M05BA08 Zoledronic acid
  USP drug classification > Antineoplastics > Antineoplastic Adjuncts/Mitigators > Zoledronic Acid
  USP drug classification > Metabolic Bone Disease Agents > Bisphosphonates > Zoledronic Acid
  Therapeutic category of drugs in Japan > 3  Agents affecting metabolism > 39  Other agents affecting metabolism > 399  Miscellaneous > 3999  Others
  Drug groups > Musculo-skeletal system agent > DG03232  Osteoporosis agent > DG01600  Bisphosphonate > DG00787  Zoledronic acid
  Target-based classification of drugs > Enzymes > Transferases (EC2) > Alkyl/Aryl transferases > FDPS
  New drug approvals in the USA [br08319.html] > New molecular entities and new therapeutic biological products
  New drug approvals in Europe [br08329.html] > European public assessment reports (EPAR) authorised medicine
  New drug approvals in Japan [br08318.html] > Drugs with new active ingredients
  New drug approvals in the USA, Europe and Japan [br08328.html] > Approval dates by FDA, EMA and PMDA

Comment
  Bisphosphonate
  Therapeutic category: 3999
  ATC code: M05BA08
  Chemical structure group: DG00787
  Product (DG00787): D01968<JP/US>

Cross-references
  CAS: 165800-06-6
  PubChem: 7849030
  LigandBox: D01968
